Pathway figure: A Gi-biased agonist of the µOR compared to morphine, which also acts through the arrestin pathway []
Paper: New paradigms in GPCR drug discovery. Kenneth A. Jacobson. Biochem Pharmacol. ;98(4):541-555. PMC4967540, F4
Candidate Homo sapiens genes, from OCR of the figure and alias matching: GNB2, GNB3, GNB4, GNB1, GNB5, SAG
